Relations between molecules in a Homo sapiens pathway from HumanCyc.
Pathway Commons derived these pairs by rule from the database's reactions. Any PMIDs belong to those reactions, and may not test the pair.

- calcium(2+) affects ALOX12 [PMID 12958179, 25036362, 32324389].
- ALOX12 catalyses a step that precedes the step catalysed by ALOX15 [PMID 12590139, 25036362, 32324389, 34029049]; GPX4 [PMID 2217179, 2318885, 2377602, 6816802, 7476373, 8334154 and 6 more].
- ALOX15 catalyses a step that precedes the step catalysed by GPX4 [PMID 1662607, 2147774, 2217179, 2318885, 2377602, 2501828 and 13 more]; GSTM4 [PMID 12590139, 31589826, 32324389].
- ALOX5 catalyses a step that precedes the step catalysed by GSTM4 [PMID 3164719, 8376607, 31589826].
- GGT5 catalyses a step that precedes the step catalysed by DPEP1 [PMID 19463, 2573352, 2753893, 2768222, 3563417, 6122208 and 6 more].
- GPX4 catalyses a step that precedes the step catalysed by ALOX5 [PMID 8605014, 12391014, 12590139, 17114001, 20436486, 22450811 and 2 more].
- GSTM4 catalyses a step that precedes the step catalysed by GGT5 [PMID 2753893, 21447318, 31589826].
- (4Z,7E,9E,11E,13Z,15E,17S,19Z)-7,8-epoxy-17-hydroxydocosahexaenoate is consumed under control of GSTM4 [PMID 31589826].
- (4Z,7Z,10Z,13Z,15E,17S,19Z)-17-hydroperoxydocosahexaenoate is consumed under control of ALOX15 [PMID 12590139, 34029049]; GPX4.
- Each of (13R)-S-glutathionyl-(14S)-hydroxy-(4Z,7Z,9E,11E,16Z,19Z)-docosahexaenoic acid, 16(S)-glutathionyl-17(R)-hydroxy-(4Z,7Z,10,12,14,19Z)-docosahexaenoic acid, (8S)-glutathionyl-(7R,17S)-dihydroxy-(4Z,9,11,13Z,15E,19Z)-docosahexaenoic acid is consumed under control of GGT5.
- Each of (13R)-S-cysteinylglycinyl-(14S)-hydroxy-(4Z,7Z,9E,11E,16Z,19Z)-docosahexaenoic acid, 16(S)-glycinylcystein-S-yl-17(R)-hydroxy-(4Z,7Z,10,12,14,19Z)-docosahexaenoic acid, (8S)-glycinylcystein-S-yl-(7R,17S)-dihydroxy-(4Z,9,11,13Z,15E,19Z)-docosahexaenoic acid is consumed under control of DPEP1.
- 17(S)-HDoHE is consumed under control of ALOX5 [PMID 12391014, 12590139].
- glutathionate(1-) is consumed under control of GPX4 [PMID 2501828, 6816802, 7476373, 8428933, 8605014, 10549853 and 9 more]; GSTM4 [PMID 8182750, 8203914, 8331657, 8431482, 9551553, 9839448 and 19 more].
- (4Z,7Z,10Z,13Z,16Z,19Z)-docosahexaenoate is consumed under control of ALOX12 [PMID 17476353, 19103881, 25036362, 27791009, 32324389, 34029049]; ALOX15 [PMID 2147774, 12590139, 25713027].
- 14(S)-HPDHE(1-) is consumed under control of ALOX15 [PMID 32324389].
- proteinogenic amino acid is consumed under control of GGT5 [PMID 1676842, 2753893].
- (4Z,7E,9E,11E,13Z,15E,17S,19Z)-7,8-epoxy-17-hydroxydocosahexaenoate is used to produce (8S)-glutathionyl-(7R,17S)-dihydroxy-(4Z,9,11,13Z,15E,19Z)-docosahexaenoic acid.
- (4Z,7Z,10Z,13Z,15E,17S,19Z)-17-hydroperoxydocosahexaenoate is used to produce 17(S)-HDoHE, glutathione disulfide(2-).
- (13R)-S-glutathionyl-(14S)-hydroxy-(4Z,7Z,9E,11E,16Z,19Z)-docosahexaenoic acid is used to produce (13R)-S-cysteinylglycinyl-(14S)-hydroxy-(4Z,7Z,9E,11E,16Z,19Z)-docosahexaenoic acid [PMID 25324525, 26881986, 27791009]; L-gamma-glutamyl-L-amino acid(1-).
- (13R)-S-cysteinylglycinyl-(14S)-hydroxy-(4Z,7Z,9E,11E,16Z,19Z)-docosahexaenoic acid is used to produce (13R)-S-cysteinyl-(14S)-hydroxy-(4Z,7Z,9E,11E,16Z,19Z)-docosahexaenoic acid, glycine zwitterion [PMID 25324525, 26881986, 27791009].
- 16(S)-glutathionyl-17(R)-hydroxy-(4Z,7Z,10,12,14,19Z)-docosahexaenoic acid is used to produce 16(S)-glycinylcystein-S-yl-17(R)-hydroxy-(4Z,7Z,10,12,14,19Z)-docosahexaenoic acid [PMID 25713027]; L-gamma-glutamyl-L-amino acid(1-).
- 16(S)-glycinylcystein-S-yl-17(R)-hydroxy-(4Z,7Z,10,12,14,19Z)-docosahexaenoic acid is used to produce 16(S)-cystein-S-yl,17(R)-hydroxy-(4Z,7Z,10,12,14,19Z)-docosahexaenoic acid, glycine zwitterion [PMID 25713027].
- (8S)-glutathionyl-(7R,17S)-dihydroxy-(4Z,9,11,13Z,15E,19Z)-docosahexaenoic acid is used to produce (8S)-glycinylcystein-S-yl-(7R,17S)-dihydroxy-(4Z,9,11,13Z,15E,19Z)-docosahexaenoic acid [PMID 25713027]; L-gamma-glutamyl-L-amino acid(1-).
- (8S)-glycinylcystein-S-yl-(7R,17S)-dihydroxy-(4Z,9,11,13Z,15E,19Z)-docosahexaenoic acid is used to produce (8S)-cystein-S-yl-(7R,17S)-dihydroxy-(4Z,9,11,13Z,15E,19Z)-docosahexaenoic acid, glycine zwitterion [PMID 25713027].
- glutathionate(1-) is used to produce (13R)-S-glutathionyl-(14S)-hydroxy-(4Z,7Z,9E,11E,16Z,19Z)-docosahexaenoic acid [PMID 25324525, 26881986, 27791009]; 17(S)-HDoHE [PMID 8605014, 23201771, 24170573]; 16(S)-glutathionyl-17(R)-hydroxy-(4Z,7Z,10,12,14,19Z)-docosahexaenoic acid [PMID 25713027, 26878209]; (8S)-glutathionyl-(7R,17S)-dihydroxy-(4Z,9,11,13Z,15E,19Z)-docosahexaenoic acid [PMID 25713027, 27791009]; glutathione disulfide(2-) [PMID 31912, 237878, 807573, 932033, 1569062, 2501828 and 29 more].
- (4Z,7Z,10Z,13Z,16Z,19Z)-docosahexaenoate is used to produce (4Z,7Z,10Z,13Z,15E,17S,19Z)-17-hydroperoxydocosahexaenoate, 14(S)-HPDHE(1-).
- proteinogenic amino acid is used to produce (13R)-S-cysteinylglycinyl-(14S)-hydroxy-(4Z,7Z,9E,11E,16Z,19Z)-docosahexaenoic acid, (8S)-glycinylcystein-S-yl-(7R,17S)-dihydroxy-(4Z,9,11,13Z,15E,19Z)-docosahexaenoic acid, 16(S)-glycinylcystein-S-yl-17(R)-hydroxy-(4Z,7Z,10,12,14,19Z)-docosahexaenoic acid, L-gamma-glutamyl-L-amino acid(1-).
- ALOX12 controls production of (4Z,7Z,10Z,13Z,15E,17S,19Z)-17-hydroperoxydocosahexaenoate [PMID 34029049]; 14(S)-HPDHE(1-) [PMID 25036362, 32324389].
- ALOX15 controls production of (4Z,7Z,10Z,13Z,15E,17S,19Z)-17-hydroperoxydocosahexaenoate [PMID 12590139].
- ALOX5 controls production of (4Z,7E,9E,11E,13Z,15E,17S,19Z)-7,8-epoxy-17-hydroxydocosahexaenoate [PMID 8376607].
- DPEP1 controls production of (13R)-S-cysteinyl-(14S)-hydroxy-(4Z,7Z,9E,11E,16Z,19Z)-docosahexaenoic acid, (8S)-cystein-S-yl-(7R,17S)-dihydroxy-(4Z,9,11,13Z,15E,19Z)-docosahexaenoic acid, 16(S)-cystein-S-yl,17(R)-hydroxy-(4Z,7Z,10,12,14,19Z)-docosahexaenoic acid; glycine zwitterion [PMID 2768222, 3563417, 6293969, 7764673, 8439558, 12144777].
- GGT5 controls production of (13R)-S-cysteinylglycinyl-(14S)-hydroxy-(4Z,7Z,9E,11E,16Z,19Z)-docosahexaenoic acid, (8S)-glycinylcystein-S-yl-(7R,17S)-dihydroxy-(4Z,9,11,13Z,15E,19Z)-docosahexaenoic acid, 16(S)-glycinylcystein-S-yl-17(R)-hydroxy-(4Z,7Z,10,12,14,19Z)-docosahexaenoic acid; L-gamma-glutamyl-L-amino acid(1-) [PMID 1676842, 2753893].
- GPX4 controls production of 17(S)-HDoHE [PMID 8605014, 23201771, 24170573]; glutathione disulfide(2-) [PMID 2501828, 6816802, 7476373, 8428933, 8605014, 10549853 and 9 more].
- GSTM4 controls production of (13R)-S-glutathionyl-(14S)-hydroxy-(4Z,7Z,9E,11E,16Z,19Z)-docosahexaenoic acid [PMID 25324525, 26881986, 27791009, 31589826]; (8S)-glutathionyl-(7R,17S)-dihydroxy-(4Z,9,11,13Z,15E,19Z)-docosahexaenoic acid, 16(S)-glutathionyl-17(R)-hydroxy-(4Z,7Z,10,12,14,19Z)-docosahexaenoic acid [PMID 31589826].
- Each of (4Z,7E,9E,11E,13Z,15E,17S,19Z)-7,8-epoxy-17-hydroxydocosahexaenoate, (4Z,7Z,10Z,13Z,15E,17S,19Z)-17-hydroperoxydocosahexaenoate reacts with glutathionate(1-).
- Each of (13R)-S-glutathionyl-(14S)-hydroxy-(4Z,7Z,9E,11E,16Z,19Z)-docosahexaenoic acid, 16(S)-glutathionyl-17(R)-hydroxy-(4Z,7Z,10,12,14,19Z)-docosahexaenoic acid, (8S)-glutathionyl-(7R,17S)-dihydroxy-(4Z,9,11,13Z,15E,19Z)-docosahexaenoic acid reacts with proteinogenic amino acid.

Genes (7): ALOX12, ALOX15, ALOX5, DPEP1, GGT5, GPX4, GSTM4
Small molecules (20): (13R)-S-cysteinyl-(14S)-hydroxy-(4Z,7Z,9E,11E,16Z,19Z)-docosahexaenoic acid; (13R)-S-cysteinylglycinyl-(14S)-hydroxy-(4Z,7Z,9E,11E,16Z,19Z)-docosahexaenoic acid; (13R)-S-glutathionyl-(14S)-hydroxy-(4Z,7Z,9E,11E,16Z,19Z)-docosahexaenoic acid; (4Z,7E,9E,11E,13Z,15E,17S,19Z)-7,8-epoxy-17-hydroxydocosahexaenoate; (4Z,7Z,10Z,13Z,15E,17S,19Z)-17-hydroperoxydocosahexaenoate; (4Z,7Z,10Z,13Z,16Z,19Z)-docosahexaenoate; (8S)-cystein-S-yl-(7R,17S)-dihydroxy-(4Z,9,11,13Z,15E,19Z)-docosahexaenoic acid; (8S)-glutathionyl-(7R,17S)-dihydroxy-(4Z,9,11,13Z,15E,19Z)-docosahexaenoic acid; (8S)-glycinylcystein-S-yl-(7R,17S)-dihydroxy-(4Z,9,11,13Z,15E,19Z)-docosahexaenoic acid; 14(S)-HPDHE(1-); 16(S)-cystein-S-yl,17(R)-hydroxy-(4Z,7Z,10,12,14,19Z)-docosahexaenoic acid; 16(S)-glutathionyl-17(R)-hydroxy-(4Z,7Z,10,12,14,19Z)-docosahexaenoic acid; 16(S)-glycinylcystein-S-yl-17(R)-hydroxy-(4Z,7Z,10,12,14,19Z)-docosahexaenoic acid; 17(S)-HDoHE; L-gamma-glutamyl-L-amino acid(1-); calcium(2+); glutathionate(1-); glutathione disulfide(2-); glycine zwitterion; proteinogenic amino acid

Pathway: peptido-conjugates in tissue regeneration biosynthesis